cytochrome-c peroxidase (mono-heme type) (EC 1.11.1.5): catalytic mechanism

Cytochrome c peroxidase (CcP) is a heme-dependent yeast mitochondrial oxidoreductase enzyme that catalyses the the reduction of hydrogen peroxide to water, using reducing equivalents ferrocytochrome c. The catalytic mechanism couples the one-electron oxidation of ferrocytochrome c to the two-electron reduction of hydrogen peroxide to water.
Reference protein: Cytochrome c peroxidase, mitochondrial, CCP1 (P00431) of Saccharomyces cerevisiae (strain ATCC 204508 / S288c) (Baker's yeast)
Reaction: 2 iron(2+) (CHEBI:29033) + 2 hydron (CHEBI:15378) + hydrogen peroxide (CHEBI:16240) => 2 iron(3+) (CHEBI:29034) + 2 water (CHEBI:15377)

Catalytic residues:
- His119 (His52 in PDB 1dj1 chain A, CATH 1.10.520.10): electrostatic stabiliser, proton acceptor, proton donor
- Arg115 (Ala48 in PDB 1dj1 chain A, CATH 1.10.520.10): electrostatic stabiliser
- Trp258 (Trp191 in PDB 1dj1 chain A, CATH 1.10.420.10): single electron acceptor, single electron donor

Mechanism proposal 1 (rating 3 of 3): The catalytic cycle consists of at three major steps: 1) Reaction of CcP with peroxide to form Compound I (CpdI) CcP(Fe3+) + H2O2 => CpdI + H2O 2) One-electron reduction of CpdI by Cc(Fe2+) to Compound II (CpdII) CpdI + Cc(Fe2+) => CpdII + Cc(Fe3+) 3) Subsequent reduction of CpdII by another Cc(Fe2+) to regenerate the resting-state CcP(Fe3+) CpdII + Cc(Fe2+) => CcP(Fe3+) + Cc(Fe3+) The mechanism of electron transfer is complex and not fully understood. CcP (Fe(III); Trp) reacts with hydrogen peroxide to form a peroxy complex. Binding is facilitated by the abstraction of a proton by His52 from the peroxide. The positively charged His52 and Arg48 stabilise the transition state to produce a hydroxide anion. The distal His52 donates its proton to the hydroxide ion, releasing the first molecule of water. Heterolytic cleavage of the oxygen-oxygen bond of the bound peroxide leaves an electron-deficient 'oxene' bound to the heme iron. The oxene is stabilised by the electron transfer from the heme iron and from the porphyrin ring, producing the classic peroxidase compound I, containing an oxy-ferryl Fe(IV) porphyrin pi-cation radical species, which is stabilised by hydrogen bonding between the iron-bound oxygen and Arg48 and Trp51. The proximal Trp-191, reduces the porphyrin pi-cation radical to generate the stable form of CcP compound I (CcP-I), which retains the oxidising equivalents of peroxide as a stable oxy-ferryl heme and an indolyl cation radical at Trp 191 (Fe(IV)=O; Trp*+). Ferrocytochrome c (Cc2+) binds to the high affinity binding site and intracomplex electron transfer reduces the Trp191 radical site in the CcP-I, producing peroxidase compound II, CcP-II(F) (Fe(IV)=O; Trp), and ferricytochrome c (Cc3+). Following the reduction of the Trp191 radical, the oxy-ferryl heme may be reduced and the Trp191 cation radical regenerated to form CcP-II(R) (Fe(III)-OH; Trp*+). It is thought that the reaction mechanism involves an equilibrium between the two forms of CcP-II. Cc3+ dissociates and a second molecule of Cc2+ binds the high affinity site. Intermolecular electron transfer from Cc2+ either reduces the Fe(IV) site in CcP-II(F) directly, or indirectly by reducing the Trp191 radical of CcP-II(R), producing a second molecule of water and the CcP/C3+ complex. The Cc3+ dissociates to regenerate the native enzyme CcP (Fe(III); Trp).
Step 1. His52 acts as a general base to abstract a proton from the peroxide. The peroxide then binds to the Fe3+ centre.
Step 2. The oxygen-oxygen bond is cleaved heterolytically leaving an electron-deficient 'oxene' bound to the heme iron. His52 donates its proton to the hydroxide to form water. The electron-deficient 'oxene' is stabilised by electron transfer from the porphyrin ring and heme iron, resulting in a oxy-ferryl Fe(IV) porphyrin pi-cation radical species.
Step 3. Trp191 reduces the porphryin pi-cation radical to generate the stable form of CcP Compound I (Cpd-I).
Step 4. Cc(Fe2+) binds to the high affinity binding site and transfers an electron to Trp191, forming Compound II (CpdII) and Cc(Fe3+).
Step 5. The oxy-ferryl heme is reduced by Trp191 and the radical Trp191 cation is regenerated. Oxygen accepts a proton to form a hydroxide ion.
Step 6. The hydroxide ion accepts another proton and a second molecule of water is produced.
Step 7. Cc3+ dissociates and a second molecule of Cc2+ binds. The Trp191 radical cation is reduced and Cc3+ is formed. Cc3+ dissociates and the native state of the enzyme is restored.
Chemical components: overall product formed, electron transfer, redox reaction, coordination to a metal ion, heterolysis, overall reactant used, decoordination from a metal ion, proton transfer
References: Detection of an oxyferryl porphyrin .pi.-cation-radical intermediate in the reaction between hydrogen peroxide and a mutant yeast cytochrome c peroxidase. Evidence for tryptophan-191 involvement in the radical site of compound I (PMID:2557891); Effect of arginine-48 replacement on the reaction between cytochrome c peroxidase and hydrogen peroxide (PMID:8396973); Amino acid substitutions at tryptophan-51 of cytochrome c peroxidase: effects on coordination, species preference for cytochrome c, and electron transfer (PMID:1645185); Characterization of the hydrogen peroxide - enzyme reaction for two cytochrome c peroxidase mutants (PMID:2156573); Yeast cytochrome c peroxidase: mechanistic studies via protein engineering (PMID:12044899); In silico spectroscopy of tryptophan and tyrosine radicals involved in the long-range electron transfer of cytochrome c peroxidase. (PMID:25084495); LC-MS/MS suggests that hole hopping in cytochrome c peroxidase protects its heme from oxidative modification by excess H2O2. (PMID:28451256); The complex of cytochrome c and cytochrome c peroxidase: the end of the road? (PMID:21820401); Control of formation and dissociation of the high-affinity complex between cytochrome c and cytochrome c peroxidase by ionic strength and the low-affinity binding site. (PMID:8961943); doi:10.1021/bi00103a009
